Pathway: (R,R)-butane-2,3-diol biosynthesis
Organism: Lactococcus lactis subsp. cremoris (strain MG1363)

Class: Polyol metabolism

Sub-pathway: (R,R)-butane-2,3-diol from pyruvate
Step 2 of 3: Alpha-acetolactate decarboxylase, gene aldB (llmg_1275), UniProt P77880, EC 4.1.1.5
  (2S)-2-acetolactate + H(+) = (R)-acetoin + CO2 [RHEA:21580]
  Function: Converts acetolactate into acetoin.
